Relations of Homo sapiens VGLL3 in Comparative Toxicogenomics Database, through Pathway Commons
Pathway Commons computed the links between genes from records about chemicals. Many just mean that two genes share a chemical or a treatment in the cited papers.

VGLL3 has its expression controlled by INS [PMID 28628672]; NOG [PMID 27188386].
VGLL3 is affected by 17beta-estradiol [PMID 22574217]; 3-isobutyl-1-methyl-7H-xanthine [PMID 28628672]; 4,4'-sulfonyldiphenol [PMID 28628672]; 8-Br-cAMP [PMID 20147733]; Lactic Acid [PMID 30851411]; S-(1,2-dichlorovinyl)-L-cysteine [PMID 35811015]; aflatoxin B1 [PMID 20106945]; all-trans-retinoic acid [PMID 21934132]; benzo[a]pyrene [PMID 27901495, 32234424]; bis(2-ethylhexyl) phthalate [PMID 31163220]; bisphenol A [PMID 29275510, 31601247]; bisphenol F [PMID 28628672]; butanal [PMID 26079696]; cadmium atom [PMID 35301059]; cisplatin [PMID 27392435]; cyclosporin A [PMID 20106945]; dexamethasone [PMID 25047013, 28628672]; dimethylarsinous acid [PMID 23876855]; dorsomorphin [PMID 27188386]; enniatin [PMID 36016515]; entinostat [PMID 26272509, 27188386]; folic acid [PMID 17320366]; fulvestrant [PMID 31601247]; indometacin [PMID 28628672]; ketoconazole [PMID 36621641].
VGLL3 is affected by lead(0) [PMID 28903495]; lipopolysaccharide [PMID 35811015]; mercury dibromide [PMID 26272509, 27188386]; methylmercury chloride [PMID 23179753, 26272509]; panobinostat [PMID 26272509, 27188386]; permethrin [PMID 37047231]; phenylmercury acetate [PMID 26272509, 27188386]; silicon dioxide [PMID 25895662]; sodium arsenite [PMID 25879800, 34032870, 37682722]; sulforaphane [PMID 31838189]; temozolomide [PMID 31758290]; trichostatin A [PMID 24935251, 26272509, 27188386]; valproic acid [PMID 23179753, 24383497, 24935251, 25979313, 26272509, 27188386 and 1 more]; vorinostat [PMID 26272509].